AMP biosynthesis via de novo pathway in Saccharomyces cerevisiae (strain YJM789) (Baker's yeast)

Class: Purine metabolism

Sub-pathway: AMP from IMP
Step 1 of 2: Adenylosuccinate synthetase, gene ADE12, UniProt A6ZRM0, EC 6.3.4.4
  IMP + L-aspartate + GTP = N(6)-(1,2-dicarboxyethyl)-AMP + GDP + phosphate + 2 H(+) [RHEA:15753]
  Cofactors: Mg(2+)
  Location: Cytoplasm
  Function: Plays an important role in the de novo pathway and in the salvage pathway of purine nucleotide biosynthesis. Catalyzes the first committed step in the biosynthesis of AMP from IMP (By similarity).
  Evidence for the pathway: by sequence model
